# Fur regulon

Organism: Yersinia pestis CO92
Source: CollecTF

Activated targets (3):
- napF (YPO3040), ferredoxin-type protein NapF: site AATAAGAATTATTATCATT at NC_003143.1:3394381-3394399, Consensus search, DNA-array expression analysis, EMSA, qRT-PCR [RNA], PMID 18281395
- katA (YPO1207), catalase KatA: site AATGATCATAATTTCAAAT at NC_003143.1:1360836-1360854, Consensus search, DNA-array expression analysis, EMSA, qRT-PCR [RNA], PMID 18281395
- ftnA (YPO1783), non-heme ferritin: site CATGATAATCATTCACATT at NC_003143.1:2029761-2029779, Consensus search, DNA-array expression analysis, EMSA, qRT-PCR [RNA], PMID 18281395

Repressed targets (45):
- feoA (YPO0133), ferrous iron transporter A: site ACTGAGAATTATTTTCATG at NC_003143.1:144708-144726, Consensus search, DNA-array expression analysis, EMSA, qRT-PCR [RNA], PMID 18281395
Operon YPO2439 to YPO2442
  - yfeA (YPO2439), iron/manganese ABC transporter substrate-binding protein YfeA: site ATTGATAATCATTTTCATT at NC_003143.1:2738703-2738721, Consensus search, DNA-array expression analysis, EMSA, qRT-PCR [RNA], PMID 18281395
  - yfeB (YPO2440), iron/manganese ABC transporter ATP-binding protein YfeB
  - yfeC (YPO2441), iron/manganese ABC transporter permease subunit YfeC
  - yfeD (YPO2442), iron/manganese ABC transporter permease subunit YfeD
- YPO_RS15745 (YPO2958), iron ABC transporter substrate-binding protein: site AATGATAATCATTTTTATT at NC_003143.1:3305578-3305596, Consensus search, DNA-array expression analysis, EMSA, qRT-PCR [RNA], PMID 18281395
- YPO_RS01830 (YPO0164), TonB-dependent copper receptor: site AACGATAAGAATTCTTAAT at NC_003143.1:180730-180748, Consensus search, DNA-array expression analysis, EMSA, qRT-PCR [RNA], PMID 18281395
- YPO_RS05985 (YPO1011), TonB-dependent receptor: site AATGATAATCGTTTGCAAT at NC_003143.1:1140181-1140199, Consensus search, DNA-array expression analysis, EMSA, qRT-PCR [RNA], PMID 18281395
Operon YPO0955 to YPO0956
  - YPO_RS05715 (YPO0955), ABC transporter substrate-binding protein: site AATGATAATCAAAATCGTT at NC_003143.1:1053652-1053670, Consensus search, DNA-array expression analysis, EMSA, qRT-PCR [RNA], PMID 18281395
  - YPO_RS05720 (YPO0956), TonB-dependent siderophore receptor
Operon YPO0989 to YPO0993
  - YPO_RS05885 (YPO0989), pseudo: site AGTGGTTATCATTATCAAT at NC_003143.1:1097472-1097490, Consensus search, DNA-array expression analysis, EMSA, qRT-PCR [RNA], PMID 18281395
  - YPO_RS05890 (YPO0991), GNAT family N-acetyltransferase
  - iucC (YPO0992), IucA/IucC family protein
  - YPO_RS05900 (YPO0993), lysine N(6)-hydroxylase/L-ornithine N(5)-oxygenase family protein
- YPO_RS08670 (YPO1538), IucA/IucC family protein: site AATAATAATCATTTGCATT at NC_003143.1:1753261-1753279, Consensus search, DNA-array expression analysis, EMSA, qRT-PCR [RNA], PMID 18281395
- YPO_RS09750 (YPO1753), TonB-dependent receptor: site AATGCTTATCATAAGGATT at NC_003143.1:1996838-1996856, Consensus search, DNA-array expression analysis, EMSA, qRT-PCR [RNA], PMID 18281395
- irp2 (YPO1911), yersiniabactin non-ribosomal peptide synthetase HMWP2: site AATAATAATTATTAACAAT at NC_003143.1:2162204-2162222, Consensus search, DNA-array expression analysis, EMSA, qRT-PCR [RNA], PMID 18281395
- ybtA (YPO1912), yersiniabactin transcriptional regulator YbtA: site AATAATAACCATTATCAAT at NC_003143.1:2163375-2163393, Consensus search, DNA-array expression analysis, EMSA, qRT-PCR [RNA], PMID 18281395
Operon YPO1913 to YPO1916
  - ybtP (YPO1913), yersiniabactin ABC transporter ATP-binding/permease protein YbtP: site AATAATAACCATTATCAAT at NC_003143.1:2163375-2163393, Consensus search, DNA-array expression analysis, EMSA, qRT-PCR [RNA], PMID 18281395
  - ybtQ (YPO1914), yersiniabactin ABC transporter ATP-binding/permease protein YbtQ
  - ybtX (YPO1915), yersiniabactin-associated zinc MFS transporter YbtX
  - ybtS (YPO1916), yersiniabactin biosynthesis salicylate synthase Irp9/YbtS
- YPO_RS17655 (YPO3340), pseudo: site AATGATAATTGATATCATT at NC_003143.1:3728389-3728407, Consensus search, DNA-array expression analysis, EMSA, qRT-PCR [RNA], PMID 18281395
Operon YPO3392 to YPO3390
  - fhuC (YPO3392), Fe3+-hydroxamate ABC transporter ATP-binding protein FhuC: site AATAATTATCAAAACCGTT at NC_003143.1:3788238-3788256, Consensus search, DNA-array expression analysis, EMSA, qRT-PCR [RNA], PMID 18281395
  - fhuD (YPO3391), Fe(3+)-hydroxamate ABC transporter substrate-binding protein FhuD
  - fhuB (YPO3390), Fe(3+)-hydroxamate ABC transporter permease FhuB
Operon YPO4022 to YPO4025
  - YPO_RS21225 (YPO4022), siderophore ABC transporter substrate-binding protein: site AATAAAAATCATTAGCATT at NC_003143.1:4537644-4537662, Consensus search, DNA-array expression analysis, EMSA, qRT-PCR [RNA], PMID 18281395
  - YPO_RS21230 (YPO4023), ABC transporter permease
  - YPO_RS21235 (YPO4024), iron chelate uptake ABC transporter family permease subunit
  - YPO_RS21240 (YPO4025), iron ABC transporter ATP-binding protein
- YPO_RS20745 (YPO3923), TonB-dependent hemoglobin/transferrin/lactoferrin family receptor: site AATGATTATCATAATCACT at NC_003143.1:4408645-4408663, Consensus search, DNA-array expression analysis, EMSA, qRT-PCR [RNA], PMID 18281395
- YPO_RS02430 (YPO0283), TonB-dependent hemoglobin/transferrin/lactoferrin family receptor: site ACTGATAGTCGTTATCATT at NC_003143.1:285365-285383, Consensus search, DNA-array expression analysis, EMSA, qRT-PCR [RNA], PMID 18281395
Operon YPO0682 to YPO0683
  - exbB (YPO0682), tol-pal system-associated acyl-CoA thioesterase: site AATGATAATTACTATCAAT at NC_003143.1:744607-744625, Consensus search, DNA-array expression analysis, EMSA, qRT-PCR [RNA], PMID 18281395
  - exbD (YPO0683), TonB system transport protein ExbD
- tonB (YPO2193), TonB system transport protein TonB: site AATAATGATAGTTATCAAT at NC_003143.1:2469134-2469152, Consensus search, DNA-array expression analysis, EMSA, qRT-PCR [RNA], PMID 18281395
- bfd (YPO0205), bacterioferritin-associated ferredoxin: site AATAAAACTCATTCTTATT at NC_003143.1:220440-220458, Consensus search, DNA-array expression analysis, EMSA, qRT-PCR [RNA], PMID 18281395
- YPO_RS03125 (YPO0426), DUF1435 domain-containing protein: site AATGATAATCATAACCAAT at NC_003143.1:446865-446883, Consensus search, DNA-array expression analysis, EMSA, qRT-PCR [RNA], PMID 18281395
- YPO_RS05880 (YPO0988), MFS transporter: site AGTGGTTATCATTATCAAT at NC_003143.1:1097472-1097490, Consensus search, DNA-array expression analysis, EMSA, qRT-PCR [RNA], PMID 18281395
- fhuF (YPO1528), siderophore-iron reductase FhuF: site ATTGATAATCACTATCATT at NC_003143.1:1738308-1738326, Consensus search, DNA-array expression analysis, EMSA, qRT-PCR [RNA], PMID 18281395
- YPO_RS11800 (YPO2163), NAD(P)H nitroreductase: site CCTGATAACGATTTTCATT at NC_003143.1:2433163-2433181, Consensus search, DNA-array expression analysis, EMSA, qRT-PCR [RNA], PMID 18281395
Operon YPO2404 to YPO2403
  - sufA (YPO2404), Fe-S cluster assembly scaffold SufA: site AGTGATAATTATTATCACT at NC_003143.1:2701891-2701909, Consensus search, DNA-array expression analysis, EMSA, qRT-PCR [RNA], PMID 18281395
  - sufB (YPO2403), Fe-S cluster assembly protein SufB
Operon YPO2651 to YPO2650
  - YPO_RS14230 (YPO2651), redoxin NrdH: site GATGATAATCATAGGCCAC at NC_003143.1:2979812-2979830, Consensus search, DNA-array expression analysis, EMSA, qRT-PCR [RNA], PMID 18281395
  - nrdI (YPO2650), class Ib ribonucleoside-diphosphate reductase assembly flavoprotein NrdI
- YPO_RS15860 (YPO2982), Nramp family divalent metal transporter: site CTTGATAATTATTCTCATT at NC_003143.1:3330680-3330698, Consensus search, DNA-array expression analysis, EMSA, qRT-PCR [RNA], PMID 18281395

Regulator gene: P33086, ferric iron uptake transcriptional regulator
